# [Lipoyl-carrier protein]-N6-[glycolyl-(R)-dihydrolipoyl]-L-lysine + Acyl-carrier protein <=> Glycolyl-[acp] + [Protein]-N6-[(R)-dihydrolipoyl]-L-lysine
KEGG reaction R13514

## Equation
[Lipoyl-carrier protein]-N6-[glycolyl-(R)-dihydrolipoyl]-L-lysine + Acyl-carrier protein <=> Glycolyl-[acp] + [Protein]-N6-[(R)-dihydrolipoyl]-L-lysine

## Compounds
* Acyl-carrier protein (C00229, HSR)
* [Protein]-N6-[(R)-dihydrolipoyl]-L-lysine (C16832, C8H16NOS2R)
* [Lipoyl-carrier protein]-N6-[glycolyl-(R)-dihydrolipoyl]-L-lysine (C23051)
* Glycolyl-[acp] (C23052)

## Enzymes
* D-xylulose 5-phosphate:acyl-carrier protein glycolyltransferase system (EC 2.3.1.330)

## Comment
* the second step of two-step reaction (see R13512, R13513+R13514)
